Target: pepsinogen A5
Class: enzyme
Family: A1: Pepsin
Genes: human PGA5

Ligands:
1. compound 3 [PMID: 8410973] (inhibitor, inhibition; pKi 8.0; human; PMID 8410973)